pre-mycofactocin synthase
Rhea reaction RHEA:65508

Enzyme classification: EC 1.4.3.26, pre-mycofactocin synthase
Equation: 3-amino-5-[(4-hydroxyphenyl)methyl]-4,4-dimethyl-2-pyrrolidin-2-one + O2 + H2O = pre-mycofactocin + H2O2 + NH4(+)
Left side:
- 3-amino-5-[(4-hydroxyphenyl)methyl]-4,4-dimethyl-2-pyrrolidin-2-one [3-amino-5-[(4-hydroxyphenyl)methyl]-4,4-dimethylpyrrolidin-2-one(1+)]: CHEBI:150863; formula C13H19N2O2, charge 1; SMILES CC1(C)C(Cc2ccc(O)cc2)NC(=O)C1[NH3+]
- O2 [dioxygen]: CHEBI:15379; formula O2, charge 0; SMILES O=O
- H2O [water]: CHEBI:15377; formula H2O, charge 0; SMILES O
Right side:
- pre-mycofactocin [premycofactocin]: CHEBI:150862; formula C13H15NO3, charge 0; SMILES CC1(C)C(=O)C(=O)NC1Cc1ccc(O)cc1
- H2O2 [hydrogen peroxide]: CHEBI:16240; formula H2O2, charge 0; SMILES OO
- NH4(+) [ammonium]: CHEBI:28938; formula H4N, charge 1; SMILES [NH4+]
Reaction SMILES (left to right): CC1(C)C(CC2=CC=C(O)C=C2)NC(=O)C1[NH3+].O=O.[H]O[H]>>CC1(C)C(=O)C(=O)NC1CC1=CC=C(O)C=C1.[H]OO[H].[H][N+]([H])([H])[H]
Status: approved, chemically balanced.
Cross-references: MetaCyc RXN-21244; KEGG R12684
Comment: Multi-step reaction: RHEA:65512 and RHEA:65516

Enzymes curated in Swiss-Prot (4 proteins, 4 organisms):
- Mycobacterium ulcerans (strain Agy99): mftD, Pre-mycofactocin synthase (A0PM50; experimental; PMID:31381312)
- Mycolicibacterium smegmatis (strain ATCC 700084 / mc(2)155) (Mycobacterium smegmatis): mftD, Pre-mycofactocin synthase (A0QSB9; experimental; PMID:31381312)
- Mycobacterium tuberculosis (strain ATCC 25618 / H37Rv): mftD, Pre-mycofactocin synthase (P9WND7; by similarity)
- Mycobacterium tuberculosis (strain CDC 1551 / Oshkosh): mftD, Pre-mycofactocin synthase (P9WND6; by similarity)

Literature: PMID:31381312
